Gene expression fold changes induced by BMP6 in three representative significant KEGG pathways
Time series gene expression profiling and temporal regulatory pathway analysis of BMP6 induced osteoblast differentiation and mineralization. Weijun Luo, et al. BMC Syst Biol. 2011;5:82-82. PMC3126716, F3

Gene expression fold changes induced by BMP6 in three representative significant KEGG pathways. Each pathway shown is at its most perturbed time point: (a) TGF-beta signaling pathway at 8h; (b) Focal adhesion at 10d; (c) MAPK signaling pathway at 24h. Gene expression level fold changes are standardized over the standard deviation of fold changes for all genes. The standardized fold changes are visualized by using KEGGanim web tool []. Note that one KEGG node may correspond to multiple closely related genes with the same function. Relevant other pathways are magnified locally for better view. Gene names are intentionally omitted by KEGGanim for clear view of the gene expression changes in pseudo-color.

Candidate Homo sapiens genes, from OCR of the figure and alias matching: MAPK14, MAPK9, MAPK1, MAPK11, MAPK3, MAPK10, MAPK12, MAPK8, MAPK13
